(7Z,10Z,13Z,16Z)-docosatetraenoyl-CoA + 2 Fe(II)-[cytochrome b5] + O2 + 2 H(+) = (4Z,7Z,10Z,13Z,16Z)-docosapentaenoyl-CoA + 2 Fe(III)-[cytochrome b5] + 2 H2O
Rhea reaction RHEA:63648

Left side:
- (7Z,10Z,13Z,16Z)-docosatetraenoyl-CoA [(7Z,10Z,13Z,16Z)-docosatetraenoyl-CoA(4−)]: CHEBI:73856; formula C43H66N7O17P3S, charge -4; SMILES CCCCC/C=C\C/C=C\C/C=C\C/C=C\CCCCCC(=O)SCCNC(=O)CCNC(=O)[C@H](O)C(C)(C)COP(=O)([O-])OP(=O)([O-])OC[C@H]1O[C@@H](n2cnc3c(N)ncnc32)[C@H](O)[C@@H]1OP(=O)([O-])[O-]
- O2 [dioxygen]: CHEBI:15379; formula O2, charge 0; SMILES O=O
- 2 x Fe(II)-[cytochrome b5]: GENERIC:10438; reactive part Fe(2+) (CHEBI:29033)
- 2 x H(+) [hydron]: CHEBI:15378; formula H, charge 1; SMILES [H+]
Right side:
- (4Z,7Z,10Z,13Z,16Z)-docosapentaenoyl-CoA [(4Z,7Z,10Z,13Z,16Z)-docosapentaenoyl-CoA(4−)]: CHEBI:76368; formula C43H64N7O17P3S, charge -4; SMILES CCCCC/C=C\C/C=C\C/C=C\C/C=C\C/C=C\CCC(=O)SCCNC(=O)CCNC(=O)[C@H](O)C(C)(C)COP(=O)([O-])OP(=O)([O-])OC[C@H]1O[C@@H](n2cnc3c(N)ncnc32)[C@H](O)[C@@H]1OP(=O)([O-])[O-]
- 2 x Fe(III)-[cytochrome b5]: GENERIC:10439; reactive part Fe(3+) (CHEBI:29034)
- 2 x H2O [water]: CHEBI:15377; formula H2O, charge 0; SMILES O
Reaction SMILES (left to right): CCCCC/C=C\C/C=C\C/C=C\C/C=C\CCCCCC(=O)SCCNC(=O)CCNC(=O)[C@H](O)C(C)(C)COP(=O)([O-])OP(=O)([O-])OC[C@H]1O[C@@H](N2C=NC3=C2N=CN=C3N)[C@H](O)[C@@H]1OP(=O)([O-])[O-].[Fe+2].[Fe+2].O=O.[H+].[H+]>>CCCCC/C=C\C/C=C\C/C=C\C/C=C\C/C=C\CCC(=O)SCCNC(=O)CCNC(=O)[C@H](O)C(C)(C)COP(=O)([O-])OP(=O)([O-])OC[C@H]1O[C@@H](N2C=NC3=C2N=CN=C3N)[C@H](O)[C@@H]1OP(=O)([O-])[O-].[Fe+3].[Fe+3].[H]O[H].[H]O[H]
Status: approved, chemically balanced.
Specific form of: (7Z,10Z,13Z,16Z)-docosatetraenoyl-CoA + AH2 + O2 = (4Z,7Z,10Z,13Z,16Z)-docosapentaenoyl-CoA + A + 2 H2O (RHEA:39655); a (7Z,10Z,13Z,16Z)-docosatetraenoyl derivative + 2 Fe(II)-[cytochrome b5] + O2 + 2 H(+) = a (4Z,7Z,10Z,13Z,16Z)-docosapentaenoyl derivative + 2 Fe(III)-[cytochrome b5] + 2 H2O (RHEA:63712)

Enzymes curated in Swiss-Prot (1 proteins, 1 organisms):
- Siganus canaliculatus (White-spotted spinefoot) (Chaetodon canaliculatus): fad2, Acyl-CoA Delta-4 desaturase (D8X2C5; physiological direction left-to-right; experimental; PMID:20826444)

Literature: PMID:20826444
